Tap1: innate immunity interactions
Curated in InnateDB. Organism: Mus musculus.

Irf1 physically associates with Tap1 promoter (physical association; Irf1 as stimulator). electrophoretic mobility shift assay, macrophage, bone marrow, PMID 14735146
Stat1 physically associates with Tap1 promoter (physical association; Stat1 as stimulator). electrophoretic mobility shift assay, macrophage, bone marrow, PMID 14735146
Tap1 physically associates with Pdia3 (physical association). coimmunoprecipitation, T cell, T-cell lymphoma cell, PMID 9545232